cell division cycle 7
Class: enzyme
Family: CDC7 family
Genes: human CDC7; mouse Cdc7; rat Cdc7

Ligands:
1. XL413 (inhibitor, inhibition; pIC50 8.5; human; PMID 22560567)
2. compound 1 [PMID: 24793884] (inhibitor, inhibition; pIC50 6.5; human; PMID 24793884)
3. compound 18 [PMID: 20873740] (inhibitor, inhibition; pIC50 7.7; human; PMID 20873740)
4. compound 2 [PMID: 22560567] (inhibitor, inhibition; pIC50 8.9; human; PMID 22560567)
5. compound 74 [PMID: 24793884] (inhibitor, inhibition; pIC50 8.4; human; PMID 24793884)
6. compound 77 [PMID: 24793884] (inhibitor, inhibition; pIC50 8.2; human; PMID 24793884)
7. compound 89S [PMID: 19115845] (inhibitor, inhibition; pKi 9.3; human; PMID 19115845)
8. compound 89S [PMID: 19115845] (inhibitor, inhibition; pIC50 8.7; human; PMID 19115845)
9. monzosertib (inhibitor, inhibition; pIC50 8.6; human; PMID 34607435)
10. simurosertib (inhibitor, inhibition; human; Inhibits CDC7/Dbf4 complex activity by 103 % in a proprietary HTRF ADP formation assay (Transcreener, Cisbio))